Organism: Homo sapiens
Source: PhosphoSitePlus regulatory sites

Modified sites with a known effect (2):
- K335 ubiquitylation: AAVMCRRkSSGGKGG | function: receptor internalization, induced; protein degradation | note: MHC-I down-regulation of HLAB from the cell surface in cancer cells | PMID 18083706
- K340 ubiquitylation: RRKSSGGkGGSYSQA | domain MHC_I_C | function: receptor internalization, induced; protein degradation | note: MHC-I down-regulation of HLAB from the cell surface in cancer cells | PMID 18083706

Protein: HLA-B (major histocompatibility complex, class I, B)
Protein type: Immunoglobulin superfamily; Membrane protein, integral
UniProt: P01889
